Organism: Homo sapiens
Assembly: Heterohexamer

Components:
1. pyridoxal 5'-phosphate(2-) (CHEBI:597326), 2 copies
2. SPTLC1 (Serine palmitoyltransferase 1, UniProt O15269), 2 copies
3. SPTSSA (Serine palmitoyltransferase small subunit A, UniProt Q969W0), 2 copies
4. SPTLC3 (Serine palmitoyltransferase 3, UniProt Q9NUV7), 2 copies

Disease: Hereditary sensory neuropathy type I (HSN I) [MONDO:0018213]: a slowly progressive neurological disorder characterised by prominent predominantly distal sensory loss, autonomic disturbances, autosomal dominant inheritance, and juvenile or adulthood disease onset.
EC: 2.3.1.50
Rhea reactions: RHEA:35679, RHEA:35675, RHEA:14761
Reactome: R-HSA-428177
Evidence: biological system reconstruction evidence based on paralogy evidence used in manual assertion (ECO:0005546)
References: PMID 33558761, PMID 19416851

Complex: Serine palmitoyltransferase complex, SPTLC1-SPTLC3-SPTSSA variant
Complex Portal accession: CPX-6665
Also called: SPT complex; Serine C-palmitoyltransferase complex

Catalyzes the first, rate-limiting step of the sphingolipid synthesis pathway, driving the condensation of L-serine and acyl-CoA thioester substrates to form 3-dehydrosphinganinium (CHEBI:58299). The SPTLC1-SPTLC3-SPTSSA complex uses C12-CoA, C14-CoA and C16-CoA as substrates, with a slight preference for C14-CoA.

Properties: The cytosolic regions of SPTLC1 and SPTLC3 interact to form a heterodimer which further assembles into a dimer-of-dimers. SPTSSA then interacts with SPTLC3 via its cytosolic interfacial helix and appears to promote the catalytic activity of the complex by stabilizing SPTLC3. The side chain of SPTSSA Met-28 protrudes into and seals the substrate-binding tunnel formed mainly by SPTLC3. Binding of any substrates longer than a C16-CoA would be energetically disfavoured due to steric clashes with Met-28. The pyridoxal 5'-phosphate (PLP) molecules bind primarily to SPTLC3 residues, where the amine group of L-serine attacks and displaces the lysine bound to PLP indicating that SPTLC3 is the catalytic subunit of the enzyme complex.

Gene Ontology: endoplasmic reticulum membrane (GO:0005789); serine C-palmitoyltransferase activity (GO:0004758); serine C-palmitoyltransferase complex (GO:0017059); sphingosine biosynthetic process (GO:0046512)